Compound: Microcystin YR
KEGG compound C19997

## Properties
- Formula: C52H72N10O13
- Exact mass: 1044.528
- Mol weight: 1045.1873

## Classification
- Lipids > PK  Polyketides > PK14 Non-ribosomal peptide/polyketide hybrids
- Natural toxins > Cyanotoxins > Peptides > Microcystins

## Cross-references
- CAS: 101064-48-6
- PubChem: 135626463
